Processive complex:Okazaki fragment:Flap:RPA heter (Processive complex:Okazaki fragment:Flap:RPA heterotrimer [nucleoplasm])
Signalling relations curated in SPIKE. Organism: Homo sapiens.
Generated from Reactome Processive_complex_Okazaki_fragment_Flap_RPA_heterotrimer__nucleoplasm_1

- Complex with members: DNA Replication Factor A, Processive complex